nucleosome assembly protein 1-like 5
KEGG ortholog K11283
Symbol: NAP1L5

[Functional classification]
* KEGG Orthology (KO) > Brite Hierarchies > Protein families: genetic information processing > Chromosome and associated proteins
* Chromosome and associated proteins > Eukaryotic type > Nucleosome assembly factors > Histone chaperones > NAPs (Nucleosome assembly proteins)

[Genes in model organisms]
* Homo sapiens (human): NAP1L5
* Mus musculus (house mouse): Nap1l5
* Rattus norvegicus (rat): Nap1l5

[References]
* Attia M et al. Interaction between nucleosome assembly protein 1-like family members. J Mol Biol 407:647-60 (2011) PMID:21333655
